Equation: (4R)-4-hydroxy-2-oxoglutarate = glyoxylate + pyruvate
Left side:
- (4R)-4-hydroxy-2-oxoglutarate [D-4-hydroxy-2-oxoglutarate(2−)]: CHEBI:62213; formula C5H4O6, charge -2; SMILES O=C([O-])C(=O)C[C@@H](O)C(=O)[O-]
Right side:
- glyoxylate: CHEBI:36655; formula C2HO3, charge -1; SMILES O=CC(=O)[O-]
- pyruvate: CHEBI:15361; formula C3H3O3, charge -1; SMILES CC(=O)C(=O)[O-]
Reaction SMILES (left to right): O=C([O-])C(=O)C[C@@H](O)C(=O)[O-]>>[H]C(=O)C(=O)[O-].CC(=O)C(=O)[O-]
Status: approved, chemically balanced.
Specific form of: 4-hydroxy-2-oxoglutarate = glyoxylate + pyruvate (RHEA:18169)

Enzymes curated in Swiss-Prot (9 proteins, 9 organisms):
- Bos taurus (Bovine): HOGA1 (Q0P5I5; experimental; PMID:1587831)
- Homo sapiens (Human): HOGA1 (Q86XE5; experimental; PMID:21998747)
- Pseudomonas straminea (Phytopseudomonas straminea): proA (Q9AQI0; experimental; PMID:11826967, PMID:2229032)
- Aspergillus nidulans (strain FGSC A4 / ATCC 38163 / CBS 112.46 / NRRL 194 / M139) (Emericella nidulans): AN1503 (Q5BD77)
- Coccidioides immitis (strain RS) (Valley fever fungus): CIMG_00151 (P0CL20)
- Danio rerio (Zebrafish) (Brachydanio rerio): zgc:77082 (Q6NY77)
- Mus musculus (Mouse): Hoga1 (Q9DCU9)
- Xenopus laevis (African clawed frog): hoga1 (Q5XGL6)
- Xenopus tropicalis (Western clawed frog) (Silurana tropicalis): hoga1 (Q5M8W9)

Literature: PMID:5780845

Enzyme classification: EC 4.1.3.16, 4-hydroxy-2-oxoglutarate aldolase
Gene Ontology function: GO:0008700 (R,S)-4-hydroxy-2-oxoglutarate aldolase activity
Cross-references: Reactome R-HSA-6784423.5; MetaCyc 4OH2OXOGLUTARALDOL-RXN; KEGG R00471
Rhea entry RHEA:30687.
